FYV5 (SGD:S000000563)
GO-CAM causal activity model. Organism: Saccharomyces cerevisiae S288C.

Annotated activities:
- FYV5 acts in intracellular monoatomic ion homeostasis [PMID 10234789]
- FYV5 has no recorded molecular function [GO_REF:0000015]
- FYV5 acts in pheromone response MAPK cascade [PMID 20195295]
Other statements:
- FYV5 (located in cytosol) [PMID 26928762]